An enzyme

Reaction:
  ATP + D-ornithine + citrate = AMP + diphosphate + N5-[(S)-citryl]-D-ornithine

Reactions in KEGG:
  D-Ornithine + Citrate + ATP <=> N5-Citryl-D-ornithine + AMP + Diphosphate (R12353)

Substrates:
  ATP; D-ornithine; citrate

Products:
  AMP; diphosphate; N5-[(S)-citryl]-D-ornithine

Pathways:
  Biosynthesis of various other secondary metabolites (map00997)
  Metabolic pathways (map01100)
  Biosynthesis of secondary metabolites (map01110)

The enzyme described above: D-ornithine---citrate ligase
EC 6.3.2.58
Class: Ligases > Forming carbon-nitrogen bonds > Acid-D-amino-acid ligases (peptide synthases)
Systematic name: D-ornithine:citrate ligase {3-[(2-aminopentan-5-oylcarbamoyl)methyl]-3-hydroxybutanoate-forming}
Also called: sfnaD (gene name)

Comment:
  Requires Mg2+. The enzyme, characterized from the bacterium Staphylococcus aureus, is involved in the biosynthesis of the siderophore staphyloferrin A. It belongs to a class of siderophore synthases known as type A nonribosomal peptide synthase-independent synthases (NIS). Type A NIS enzymes are responsible for the formation of amide or ester bonds between polyamines or amino alcohols and a prochiral carboxyl group of citrate. The enzyme forms a citrate adenylate intermediate prior to ligation.

Orthologs:
  D-ornithine---citrate ligase (sfnaD, K23446)

History:
  EC 6.3.2.58 created 2019

References:
  Cotton JL et al. Identification and characterization of the Staphylococcus aureus gene cluster coding for staphyloferrin A. Biochemistry 48:1025-35 (2009) PMID:19138128
